A KEGG ortholog group

## Reactions catalysed
- 1,3-beta-D-Glucan + H2O <=> D-Glucose + 1,3-beta-D-Glucan (R00308)

## Pathways
- Starch and sucrose metabolism (map00500)
- Metabolic pathways (map01100)

## Functional classification
- KEGG Orthology (KO) > Brite Hierarchies > Protein families: signaling and cellular processes > Glycosylphosphatidylinositol (GPI)-anchored proteins
- Enzymes > 3. Hydrolases > 3.2  Glycosylases > 3.2.1  Glycosidases, i.e. enzymes that hydrolyse O- and S-glycosyl compounds > 3.2.1.39  this ortholog
- Glycosylphosphatidylinositol (GPI)-anchored proteins > Enzymes

Name of this ortholog: glucan endo-1,3-beta-D-glucosidase
KEGG ortholog K01199
Symbol: EGLC
EC: 3.2.1.39

## Cross-references
- GO: 0042973
- CAZy: GH17

## References
- Choi CJ et al. Isolation and characterization of the Aspergillus nidulans eglC gene encoding a putative beta-1,3-endoglucanase. Fungal Genet Biol 42:590-600 (2005) doi:10.1016/j.fgb.2005.02.002
